MNXR196783: delphinidin 3-O-glucoside 5-O-glucosyltransferase (vanilloyl-glucose)

Reaction: delphinidin 3-O-beta-D-glucoside (MNXM1368204) + 1-O-(4-hydroxy-3-methoxybenzoyl)-beta-D-glucose (MNXM97184) = delphinidin 3,5-bis-O-beta-D-glucoside (MNXM1371155) + H(+) (MNXM1) + vanillate (MNXM982)
Mass and charge balanced.
Compounds:
- delphinidin 3-O-beta-D-glucoside (MNXM1368204; chebi:144776), C21H20O12, charge 0, SMILES [O-]C1=C2C=C(O[C@@H]3O[C@H](CO)[C@@H](O)[C@H](O)[C@H]3O)C(C3=CC(O)=C(O)C(O)=C3)=[O+]C2=CC(O)=C1
- 1-O-(4-hydroxy-3-methoxybenzoyl)-beta-D-glucose (MNXM97184; chebi:71512), C14H18O9, charge 0, SMILES COC1=C(O)C=CC(C(=O)O[C@@H]2O[C@H](CO)[C@@H](O)[C@H](O)[C@H]2O)=C1
- delphinidin 3,5-bis-O-beta-D-glucoside (MNXM1371155; chebi:77838), C27H30O17, charge 0, SMILES [O-]C1=CC(O[C@@H]2O[C@H](CO)[C@@H](O)[C@H](O)[C@H]2O)=C2C=C(O[C@@H]3O[C@H](CO)[C@@H](O)[C@H](O)[C@H]3O)C(C3=CC(O)=C(O)C(O)=C3)=[O+]C2=C1
- H(+) (MNXM1; mnx:PROTON), H, charge 1, SMILES [H+]
- vanillate (MNXM982; chebi:16632), C8H7O4, charge -1, SMILES COC1=C(O)C=CC(C(=O)[O-])=C1
EC numbers: 2.4.1.299 (cyanidin 3-O-glucoside 5-O-glucosyltransferase (acyl-glucose))

The same reaction in each source database:
- MetaCyc RXN-14441 (delphinidin 3-O-glucoside 5-O-glucosyltransferase (vanilloyl-glucose)): delphinidin-3-O-beta-D-glucoside + 1-O-vanilloyl-beta-D-glucose => delphinidin 3,5-di-O-beta-D-glucoside + vanillate
